Possible Caenorhabditis elegans genes, matched automatically to the figure's text: mig-5, dsh-2, wrm-1, sys-1

Caption: Summary of data and model of differential control of the β-catenins WRM-1 and SYS-1 by MIG-5 and DSH-2. (A) Summary of DSH-2 and MIG-5 control of β-catenin localization during asymmetric seam cell division. Together, DSH-2 and MIG-5 positively regulate SYS-1 levels and negatively regulate WRM-1 levels, while controlling polarity of asymmetry of both β-catenins. The SYS-1-regulatory path is marked in red, and the WRM-1-regulatory path is marked in blue. In the case of WRM-1 regulation, DSH-2 and MIG-5 appear to redundantly and negatively regulate WRM-1 levels, but polarity of WRM-1 asymmetry appears to be controlled by MIG-5. Conversely, DSH-2 and MIG-5 are non-redundantly required to positively regulate SYS-1 levels, with MIG-5 again having a larger role in controlling polarity. (B) Model of Dvl function in WβA signaling pathway. DSH-2 and MIG-5 are likely controlling SYS-1 and WRM-1 nuclear levels by controlling the activity of APR-1 in the anterior daughter. MIG-5 controls polarity of APR-1, WRM-1 and SYS-1 localization by inhibiting posterior cortical localization of APR-1. PRY-1 localizes to the posterior cortex but its function there is unclear. S, SYS-1/β-catenin (red); W, WRM-1 (blue); Ax in red, SYS-1-regulating PRY-1; Ax in blue, WRM-1-regulating PRY-1; Ap in red, SYS-1-regulating APR-1; Ap in blue, WRM-1-regulating APR-1; K in red, KIN-19; MT, microtubules.
Paper: Unique and redundant β-catenin regulatory roles of two Dishevelled paralogs during C. elegans asymmetric cell division. Austin T. Baldwin, et al. J Cell Sci. 2016 Mar 1;129(5):983-993. PMC6518166, F6
Pathway figure: Summary of data and model of differential control of the Beta-catenins WRM-1 and SYS-1 by MIG-5 and DSH-2
